# kaiC1

Organism: Synechocystis sp.
Source: iPTMnet
Note: the organism is that of the substrates

Substrates (phosphorylation sites) (1):
- kaiC1: S432 (UniProt); T433 (UniProt); PMID 23449916
